MNXR118355: anaerobic magnesium-protoporphyrin IX monomethyl ester cyclase

Reaction: 3 5'-deoxyadenosine (MNXM1103313) + 4 H(+) (MNXM1) + 3 L-methionine (MNXM738804) + 3,8-divinyl protochlorophyllide a (MNXM741310) = 3 S-adenosyl-L-methionine (MNXM1363767) + magnesium-protoporphyrin IX 13-monomethyl ester (MNXM741293) + H2O (WATER)
Mass and charge balanced.
Compounds:
- 5'-deoxyadenosine (MNXM1103313; chebi:17319), C10H13N5O3, charge 0, SMILES C[C@H]1O[C@@H](N2C=NC3=C2N=CN=C3N)[C@H](O)[C@@H]1O
- H(+) (MNXM1; mnx:PROTON), H, charge 1, SMILES [H+]
- L-methionine (MNXM738804; chebi:57844), C5H11NO2S, charge 0, SMILES CSCC[C@H]([NH3+])C(=O)[O-]
- 3,8-divinyl protochlorophyllide a (MNXM741310; metacycM:DIVINYL-PROTOCHLOROPHYLLIDE-A), C35H28MgN4O5, charge -2, SMILES C=CC1=C(C)C2=CC3=C(C=C)C(C)=C4C=C5C(C)=C(CCC(=O)[O-])C6=N5~[Mg]5(N43)N3C(=CC1=N2~5)C(C)=C1C(=O)[C-](C(=O)OC)C6=C13
- S-adenosyl-L-methionine (MNXM1363767; chebi:59789), C15H23N6O5S, charge 1, SMILES C[S+](CC[C@H]([NH3+])C(=O)[O-])C[C@H]1O[C@@H](N2C=NC3=C2N=CN=C3N)[C@H](O)[C@@H]1O
- magnesium-protoporphyrin IX 13-monomethyl ester (MNXM741293; metacycM:MG-PROTOPORPHYRIN-MONOMETHYL-ESTER), C35H33MgN4O4, charge -1, SMILES C=CC1=C(C)C2=CC3=C(C=C)C(C)=C4C=C5C(C)=C(CCC(=O)[O-])C6=N5~[Mg]5(N7C(=CC1=N2~5)C(C)=C(CCC(=O)OC)C7=C6)N43
- H2O (WATER; mnx:WATER), H2O, charge 0, SMILES [H]O[H]
EC numbers: 1.21.98.3 (anaerobic magnesium-protoporphyrin IX monomethyl ester cyclase)

The same reaction in each source database:
- MetaCyc RXN-13852 (anaerobic magnesium-protoporphyrin IX monomethyl ester cyclase): 3 S-adenosyl-L-methionine + magnesium-protoporphyrin IX 13-monomethyl ester + H2O => 3,8-divinyl protochlorophyllide a + 3 5'-deoxyadenosine + 3 L-methionine + 4 H+
